Organism: Homo sapiens
Source: miRTarBase
Content: experimentally tested microRNA to target interactions; genes are those of the organism named

Weak evidence from HITS-CLIP, PMID 19536157 (1):
- TP53 (tumor protein p53)

Weak evidence from HITS-CLIP, PMID 23313552 (22):
ADIPOQ, AGTRAP, ALDH1B1, APOBEC3F, C11orf58, CARD8, EVI5, FBXO45, GARIN1A, INMT, LLGL1, LRTOMT, LUZP2, MANSC1, MRPL10, SNRPD3, TANGO2, TTC21B, YME1L1, ZNF460, ZNF641, ZYG11A

Weak evidence from HITS-CLIP, PMID 23706177 (1):
OGFRL1

Weak evidence from HITS-CLIP, PMID 23824327 (12):
LRRC47, RASSF9, MRM3, ARMH3, GGCX, NCKIPSD, ZNF529, PPM1L, ANGPT4, KLHL26, ABI2, CAPN7

Weak evidence from HITS-CLIP, PMID 27418678 (6):
ARL5C, FXN, IFFO2, RBM43, RHOF, STK4

Weak evidence from PAR-CLIP, PMID 20371350 (7):
SCOC, PEDS1, DIPK2B, UBE2V1, PODXL, PEDS1-UBE2V1, MTF2

Weak evidence from PAR-CLIP, PMID 21572407 (1):
CLIC4

Weak evidence from PAR-CLIP, PMID 22012620 (4):
- ZNF333 (zinc finger protein 333)
- ZNF853 (zinc finger protein 853)
- EMP2 (epithelial membrane protein 2)
- PPP6R1 (protein phosphatase 6 regulatory subunit 1)

Weak evidence from PAR-CLIP, PMID 23446348 (7):
- TARP (TCR gamma alternate reading frame protein)
- TSC22D3 (TSC22 domain family member 3)
- METTL14 (methyltransferase 14, N6-adenosine-methyltransferase non-catalytic subunit)
- DNAJC24 (DnaJ heat shock protein family (Hsp40) member C24)
- GNG4 (G protein subunit gamma 4)
- DYRK1A (dual specificity tyrosine phosphorylation regulated kinase 1A)
- MTHFD2 (methylenetetrahydrofolate dehydrogenase (NADP+ dependent) 2, methenyltetrahydrofolate cyclohydrolase)

Weak evidence from PAR-CLIP, PMID 23592263 (26):
NOC2L, KMT5A, PEG10, GPIHBP1, MNT, TSR1, XPO4, PACSIN1, LRP10, SUMO2, LTBP2, RDH10, TBC1D19, SESTD1, NRXN3, GPX7, MSN, KLHL21, IGFBP4, KLF16, MKLN1, GPRC5A, EFNB1, KLHDC3, TOMM20,
TAOK1

Weak evidence from PAR-CLIP, PMID 26701625 (16):
ADGRE5 BCL2L1 FOSL1 HNRNPUL1 MSI2 NPLOC4 PLXNB1 PTMA PXN REXO1 SIRPA STUM TNPO2 YARS1 ZNF251 ZNF609

Weak evidence from PAR-CLIP, PMID 27292025 (27):
ACOX1, BLOC1S4, BMP8A, C21orf58, CEP97, CGNL1, CLPB, CSE1L, CYP51A1, DR1, DUSP9, ERGIC1, GAPVD1, KIF18B, MYOM2, PLEKHG3, PRIM1, PTGES3L, RAB5B, RASSF2, SLC10A3, SSBP2, USP6NL, VDR, ZNF549,
ZNF780B, ZSCAN22

microRNA: hsa-miR-3165
